Ortholog: Poxviridae serine/threonine-protein kinase 1
KEGG ortholog K21506
Symbol: VPK1
EC: 2.7.11.1

## Functional classification
- KEGG Orthology (KO) > Brite Hierarchies > Viral protein families > Viral proteins
- Enzymes > 2. Transferases > 2.7  Transferring phosphorus-containing groups > 2.7.11  Protein-serine/threonine kinases > 2.7.11.1  non-specific serine/threonine protein kinase
- Viral proteins > dsDNA viruses > Poxviridae

## References
- Lin S et al. The vaccinia virus B1R gene product is a serine/threonine protein kinase. J Virol 66:2717-23 (1992) PMID:1560522
- Santos CR et al. Vaccinia virus B1R kinase interacts with JIP1 and modulates c-Jun-dependent signaling. J Virol 80:7667-75 (2006) doi:10.1128/JVI.00967-06
